A biochemical reaction

## Equation
2 Reduced rubredoxin + NADP+ + H+ <=> 2 Oxidized rubredoxin + NADPH

## Compounds
* NADPH (C00005, C21H30N7O17P3)
* NADP+ (C00006, C21H29N7O17P3)
* H+ (C00080, H)
* Reduced rubredoxin (C00340)
* Oxidized rubredoxin (C00435)

## Substrate-product pairs
* NADPH / NADP+ (RC00001)

## Pathways
* Fatty acid degradation (map00071)

Name of this reaction: rubredoxin:NADP+ oxidoreductase
KEGG reaction R02002

## Enzymes
* rubredoxin---NAD(P)+ reductase (EC 1.18.1.4)

## Orthologs
* rubredoxin---NAD(P)+ reductase (nroR, K00530)

## Cross-references
* RHEA: 13952
